Pathway figure: Mechanism by which 4-tBP-induced hepatotoxicity
Paper: Impact of 4-tert-Butylphenol on Inflammation
and Glycogen Metabolism in Cyprinus carpio L via
the miR-363/PKCδ Axis. Jiawen Cui, et al. Environ Health (Wash). 2025 May 16;3(5). PMC12090015, F5

Caption: Schematic diagram of the mechanism by which 4-tBP-induced hepatotoxicity. The miR-363/PKCδ axis emerges as a pivotal modulator of 4-tBP-induced inflammation and glycogen synthesis impairment by regulating the NF-κB signaling and insulin signaling pathways
